Closer Look at Pyroptosis
Flaming and fanning: The Spectrum of inflammatory influences in myelodysplastic syndromes. Titas Banerjee, et al. Blood Rev. 2019 Jul;36:57-69. PMC6711159, Fig. 1

A Closer Look at Pyroptosis. Cell lysis as well as abnormal proliferation in MDS can be attributed to pyroptosis. Pyroptosis, as described in , occurs with NLRP3 inflammasome activation. It has been shown that ROS generated either from mutations or DAMP signaling begins NLRP3 activation. The NFκB pathway is crucial for the production of inflammasome component assembly. Concurrently, ROS also activates the wnt/β-catenin pathway leading to abnormal proliferation. Abbreviations are found in the text. CASP1 = caspase 1.

Candidate Homo sapiens genes, from OCR of the figure and alias matching: S100A8, TLR4, MYD88, NOX1, CTNNB1, TRAF6, NLRP3, CASP1, IL1B, IL18
